# N4-Acetyl-N4-hydroxy-1-aminopropane + Citrate + ATP <=> N1-Citryl-N4-acetyl-N4-hydroxy-1-aminopropane + Diphosphate + AMP
KEGG reaction R13595

Equation:
N4-Acetyl-N4-hydroxy-1-aminopropane + Citrate + ATP <=> N1-Citryl-N4-acetyl-N4-hydroxy-1-aminopropane + Diphosphate + AMP

Orthologs:
  N1-citryl-N4-acetyl-N4-hydroxy-1-aminopropane synthase (rhbC, K28695)
